MNXR112160: 2-(3'-methylthio)hexylmalate hydroxymutase

Reaction: 2-(6'-Methylthio)hexylmalic acid = 3-(6'-Methylthio)hexylmalic acid
Mass and charge balanced.
Compounds:
- 2-(6'-Methylthio)hexylmalic acid (MNXM5449; chebi:80972), C11H20O5S, charge 0, SMILES CSCCCCCCC(O)(CC(=O)O)C(=O)O
- 3-(6'-Methylthio)hexylmalic acid (MNXM5507; chebi:80973), C11H20O5S, charge 0, SMILES CSCCCCCCC(C(=O)O)C(O)C(=O)O
EC numbers: 4.2.1.170 (2-(omega-methylthio)alkylmalate dehydratase); 5.4.4.-

The same reaction in each source database:
- KEGG R08641 (2-(3'-methylthio)hexylmalate hydroxymutase): 2-(6'-Methylthio)hexylmalic acid <=> 3-(6'-Methylthio)hexylmalic acid
- MetaCyc RXNQT-4173: 2-[(6'-methylsulfanyl)hexyl]malate => 3-[(6'-methylsulfanyl)hexyl]malate
- ModelSEED rxn13995 (2-(3'-methylthio)hexylmalate hydroxymutase; R08641): 2-(6'-Methylthio)hexylmalate = 3-(6'-Methylthio)hexylmalate
